Isogloboside SO3-iGb4Cer (d18:0)

SwissLipids class SLM:000758285.
Synonyms: SO3-3beta-D-GalNAc-(1->3)-alpha-D-Gal-(1->3)-beta-D-Gal-(1->4)-beta-D-Glc-(1<->1')-ceramide(d18:0)
Parent class: Isogloboside SO3-iGb4Cer
Formula: C45H80N2O26SR
SMILES: [C@H]([C@@H](CCCCCCCCCCCCCCC)O)(NC(=O)*)CO[C@@H]1O[C@@H]([C@@H](O[C@@H]2O[C@@H]([C@H](O)[C@@H]([C@H]2O)O[C@@H]3[C@@H]([C@@H](O[C@H]4[C@@H]([C@H]([C@@H](O)[C@H](O4)CO)OS(=O)(=O)[O-])NC(C)=O)[C@H]([C@H](O3)CO)O)O)CO)[C@@H]([C@H]1O)O)CO
ChEBI: CHEBI:141161
Lipid structures in the class: 85